Caption: The preparation schematic of IR780-TiS2/RV, which was used as a NIR-triggered drug delivery system for tumor chemotherapy mediated by intrinsic apoptosis pathway
Paper: Mitochondria-Targeted and Resveratrol-Loaded Dual-Function Titanium Disulfide Nanosheets for Photothermal-Triggered Tumor Chemotherapy. Sen Xiang, et al. Nanoscale Res Lett. 2019;14:211. PMC6588667, SF1
Pathway figure: The preparation schematic of IR780-TiS2/RV, which was used as a NIR-triggered drug delivery system for tumor chemotherapy mediated by intrinsic apoptosis pathway
